# Kamikihito extract (JP18)
KEGG drug D06929

Properties
  Component: Ginseng, Poria sclerotium, Bupleurum root, Jujube seed, Longan arillus, Astragalus root, Japanese angelica root, Gardenia fruit, Polygala root, Jujube, Glycyrrhiza, Saussurea root, Ginger, (Atractylodes rhizome | Atractylodes lancea rhizome)

Efficacy
  Blood replenishment, Sedative-hypnotic

Classification
  Therapeutic category of drugs in Japan > 5  Crude drugs and Chinese medicine formulations > 52  Traditional Chinese medicines > 520  Traditional Chinese medicines > 5200  Traditional Chinese medicines
  Classification of Japanese OTC drugs > Kampo preparations > 78 Kampo formulas (210 formulas)
  Risk category of Japanese OTC drugs > Second-class OTC drugs > TCM formulas > Kamikihito
  Traditional Chinese Medicine in Japan > Formulas > Formulas for Qi > Sedative formulas
  Traditional Chinese Medicine in Japan > Formulas > Formulas for blood > Formulas for replenishing blood
  Drugs listed in the Japanese Pharmacopoeia > Crude drugs

Comment
  Therapeutic category: 5200
  Product: D06929<JP>

Cross-references
  PubChem: 51091271
